Caption: Glycolysis I and Glycolysis IV model of metabolic pathways as graphs.
Paper: Low-Cost Algorithms for Metabolic Pathway Pairwise Comparison. Esteban Arias-Méndez, et al. Biomimetics (Basel). 2022 Mar;7(1):27. PMC8883897, F1
Pathway figure: Low-Cost Algorithms for Metabolic Pathway Pairwise Comparison
